Adenosine Diphosphate
Cricetulus griseus, Comparative Toxicogenomics Database, MeSH D000244

Adenosine Diphosphate results in increased activity of protein:
- P2RY1 (PMID 14742736)
